LILRB5 (Homo sapiens): relations recorded in Comparative Toxicogenomics Database
This database curates links between chemicals and genes. Its gene-to-gene pairs are inferred by rule, often only because both genes are linked to the same chemical, so the cited papers may not show a direct effect.

LILRB5 has its expression controlled by ESR2 [PMID 20404318].
LILRB5 is affected by 17beta-estradiol [PMID 20404318]; 2-palmitoylglycerol [PMID 37199045]; 3,3',4,4',5-pentachlorobiphenyl [PMID 23146750]; CGP 52608 [PMID 28238834]; aflatoxin B1 [PMID 27153756]; benzo[a]pyrene [PMID 27901495]; butanal [PMID 26079696]; kojic acid [PMID 16595896]; nickel atom [PMID 25583101]; paracetamol [PMID 22230336].
LILRB5 is in a complex with RORA.